MetaCyc pathway: abscisic acid degradation to 7'-hydroxyabscisate

1 reaction in ModelSEED biochemistry, ordered through shared intermediates.

1. rxn46067 | aabscisic acid 7'-hydroxylase | O2 + (-)-ABA + Reduced flavin <=> H2O + H+ + Flavin + (2Z,4E)-5-[1-hydroxy-2-(hydroxymethyl)-6,6-dimethyl-4-oxocyclohex-2-en-1-yl]-3-methylpenta-2,4-dienoic acid

Classes: Abscisic Acid Degradation; Sesquiterpenoid Degradation; Plant Hormone Degradation; Hormone Degradation; Terpenoid Degradation; Secondary Metabolite Degradation; Degradation/Utilization/Assimilation